Organism: Ralstonia nicotianae (strain ATCC BAA-1114 / GMI1000) (Ralstonia solanacearum)

Sub-pathway: CO(2) and NH(3) from urea (urease route)
Step 1 of 1: Urease subunit gamma, gene ureA (RSc2035), UniProt Q8XXS8, EC 3.5.1.5
  urea + 2 H2O + H(+) = hydrogencarbonate + 2 NH4(+) [RHEA:20557]
  Location: Cytoplasm
  Evidence for the pathway: by sequence model
Step 1 of 1: Urease subunit beta, gene ureB (RSc2033), UniProt Q8XXT0, EC 3.5.1.5
  urea + 2 H2O + H(+) = hydrogencarbonate + 2 NH4(+) [RHEA:20557]
  Location: Cytoplasm
  Evidence for the pathway: by sequence model
Step 1 of 1: Urease subunit alpha, gene ureC (RSc2032), UniProt Q8XXT1, EC 3.5.1.5
  urea + 2 H2O + H(+) = hydrogencarbonate + 2 NH4(+) [RHEA:20557]
  Cofactors: Ni cation
  Location: Cytoplasm
  Evidence for the pathway: by sequence model

Pathway: urea degradation (nitrogen metabolism) in Ralstonia nicotianae (strain ATCC BAA-1114 / GMI1000) (Ralstonia solanacearum).
